EC 4.1.2.60: dihydroneopterin triphosphate aldolase (BRENDA)
BRENDA pathways: 6-hydroxymethyl-dihydropterin diphosphate biosynthesis
MetaCyc pathways: 6-hydroxymethyl-dihydropterin diphosphate biosynthesis IV (Plasmodium)

Protein:
- Clostridium botulinum, Clostridium botulinum 19397, no activity in Haloferax volcanii, Leptospira interrogans, Leptospira interrogans L1-130, Plasmodium falciparum, Syntrophus aciditrophicus, Thermotoga maritima [Phillips 2012, Pribat 2009, Dittrich 2008, Hyde 2008]
- FOLB1 (Q9SF23); Arabidopsis thaliana [Bauer 2004]
- LA_2749 (Q8F2M2); Leptospira interrogans serovar Lai, Leptospira interrogans serovar Lai 56601 [Phillips 2012]

Natural substrates and products:
- 7,8-dihydroneopterin 3'-triphosphate -> 6-(hydroxymethyl)-7,8-dihydropterin + glycolaldehyde triphosphate; Clostridium botulinum, Leptospira interrogans serovar Lai, Leptospira interrogans serovar Lai 56601, Clostridium botulinum 19397, Plasmodium falciparum, Thermotoga maritima, Syntrophus aciditrophicus, Leptospira interrogans, Leptospira interrogans L1-130, Arabidopsis thaliana [Phillips 2012, Pribat 2009, Bauer 2004, Dittrich 2008, Hyde 2008]

Substrates and products:
- the enzyme does not exhibit significant dihydroneopterin aldolase activity; Plasmodium falciparum, Thermotoga maritima, Clostridium botulinum, Syntrophus aciditrophicus, Leptospira interrogans, Leptospira interrogans L1-130 [Pribat 2009]

Subunits:
- homooctamer; Arabidopsis thaliana [Bauer 2004]

Crystal structure:
- sitting drop vapor diffusion method, using 0.1 M Tris hydrochloride (pH 7.2), 21% (w/v) polyethylene glycol 2000 MME, and 115 mM cyclohexylbutanoyl-N-hydroxyethylglucamide; Arabidopsis thaliana [Bauer 2004]

Cloning:
- expressed in Escherichia coli DH5alpha cells; Plasmodium falciparum, Thermotoga maritima, Clostridium botulinum, Syntrophus aciditrophicus, Leptospira interrogans [Pribat 2009]
- expressed in Escherichia coli M15 [pREP4] cells; Arabidopsis thaliana [Bauer 2004]

Purification:
- Q-Sepharose column chromatography and Superdex 200 gel filtration; Arabidopsis thaliana [Bauer 2004]

Names used:
- 6-pyruvoyltetrahydropterin synthase; Plasmodium falciparum [Dittrich 2008]
- DHNA; Arabidopsis thaliana, Plasmodium falciparum [Bauer 2004, Hyde 2008]
- dihydroneopterin aldolase; Arabidopsis thaliana, Plasmodium falciparum [Bauer 2004, Hyde 2008]
- PTPS; Plasmodium falciparum [Dittrich 2008]
- PTPS-III; Clostridium botulinum, Leptospira interrogans serovar Lai, Plasmodium falciparum, Thermotoga maritima, Syntrophus aciditrophicus, Leptospira interrogans [Phillips 2012, Pribat 2009]

References:
[Phillips 2012] Phillips, G.; Grochowski, L.L.; Bonnett, S.; Xu, H.; Bailly, M.; Blaby-Haas, C.; El Yacoubi, B.; Iwata-Reuyl, D.; White, R.H.; de Crecy-Lagard, V. Functional promiscuity of the COG0720 family (2012), ACS Chem. Biol., 7, 197-209 .
[Pribat 2009] Pribat, A.; Jeanguenin, L.; Lara-Nunez, A.; Ziemak, M.J.; Hyde, J.E.; de Crecy-Lagard, V.; Hanson, A.D. 6-pyruvoyltetrahydropterin synthase paralogs replace the folate synthesis enzyme dihydroneopterin aldolase in diverse bacteria (2009), J. Bacteriol., 191, 4158-4165 .
[Bauer 2004] Bauer, S.; Schott, A.K.; Illarionova, V.; Bacher, A.; Huber, R.; Fischer, M. Biosynthesis of tetrahydrofolate in plants crystal structure of 7,8-dihydroneopterin aldolase from Arabidopsis thaliana reveals a novel adolase class (2004), J. Mol. Biol., 339, 967-979 .
[Dittrich 2008] Dittrich, S.; Mitchell, S.; Blagborough, A.; Wang, Q.; Wang, P.; Sims, P.; Hyde, J. An atypical orthologue of 6-pyruvoyltetrahydropterin synthase can provide the missing link in the folate biosynthesis pathway of malaria parasites (2008), Mol. Microbiol., 67, 609-618 .
[Hyde 2008] Hyde, J.; Dittrich, S.; Wang, P.; Sims, P.; de Crecy-Lagard, V.; Hanson, A. Plasmodium falciparum a paradigm for alternative folate biosynthesis in diverse microorganisms? (2008), Trends Parasitol., 24, 502-508 .